Cytidylate kinase (cmk, PA3163); also called CK, Cytidine monophosphate kinase, CMP kinase, Protein mssA, p25

Organism: Pseudomonas aeruginosa PAO1
Location: Cytoplasm
General function: Involved in cytidylate kinase activity
Specific function: ATP, dATP, and GTP are equally effective as phosphate donors. CMP and dCMP are the best phosphate acceptors

Metabolites
Adenosine triphosphate; ADP; CDP; Cytidine monophosphate; dCDP; dCMP; Deoxycytidine 5'-phosphate; Uridine 5'-diphosphate; Uridine 5'-monophosphate

Gene Ontology
Function: adenyl nucleotide binding; adenyl ribonucleotide binding; ATP binding; binding; catalytic activity; cytidylate kinase activity; kinase activity; nucleobase, nucleoside, nucleotide kinase activity; nucleoside binding; nucleotide kinase activity; purine nucleoside binding; transferase activity; transferase activity, transferring phosphorus-containing groups
Process: cellular nitrogen compound metabolic process; metabolic process; nitrogen compound metabolic process; nucleobase, nucleoside, nucleotide and nucleic acid metabolic process